Hyperlysinemia I, Familial
Source: PathBank, through Pathway Commons. Organism: Homo sapiens.
Pathway Commons derived these pairs by rule from the database's reactions. Any PMIDs belong to those reactions, and may not test the pair.

Relations between its molecules:
- AADAT catalyses a step that precedes the step catalysed by AASS; DHTKD1 [PMID 2188967, 9727038, 11752427, 12126930, 15946682, 18056995 and 2 more]; DLD, DLST [PMID 2188967, 9727038, 11752427, 12126930, 15946682, 18056995 and 1 more].
- AASS catalyses a step that precedes the step catalysed by AADAT; ALDH7A1 [PMID 235294, 1169916, 6434529, 10775527, 16491085, 19885858].
- ACAT1 catalyses a step that precedes the step catalysed by ACAT2 [PMID 5725512, 15733928, 17371050]; DHTKD1 [PMID 2188967, 9727038, 11752427, 15946682, 17371050, 20167786 and 2 more]; DLD [PMID 676035, 1429740, 1542694, 2188967, 2365818, 2914958 and 19 more]; DLST [PMID 676035, 1542694, 2188967, 8076640, 9727038, 11752427 and 5 more].
- ACAT2 catalyses a step that precedes the step catalysed by ACAT1 [PMID 5725512, 15733928, 17371050]; DHTKD1 [PMID 15733928, 23141293]; DLD [PMID 2365818, 3718468, 9621512, 15733928]; DLST.
- ALDH7A1 catalyses a step that precedes the step catalysed by AADAT [PMID 12126930, 16491085, 18056995, 18056996, 19885858].
- DHTKD1 catalyses a step that precedes the step catalysed by GCDH [PMID 2188967, 9727038, 11705404, 11752427, 15274622, 15946682 and 2 more].
- DLD catalyses a step that precedes the step catalysed by ACAT1 [PMID 676035, 3174635, 9045657, 12372595, 16049940, 16436377 and 2 more]; ACAT2; GCDH [PMID 2188967, 9727038, 11752427, 15274622, 15946682, 18775954].
- DLST catalyses a step that precedes the step catalysed by GCDH [PMID 2188967, 9727038, 11752427, 15274622, 15946682, 18775954].
- ECHS1 catalyses a step that precedes the step catalysed by HADH [PMID 1121275, 2817332, 4452359, 6137188, 7558027, 7567999 and 27 more]; HSD17B10 [PMID 1121275, 4452359, 6137188, 7558027, 7567999, 7649996 and 26 more].
- GCDH catalyses a step that precedes the step catalysed by ECHS1 [PMID 7558027, 9073515, 11705404].
- HADH catalyses a step that precedes the step catalysed by ACAT1 [PMID 676035, 3709573, 8687463, 10231530, 17143551, 17143552 and 2 more]; ACAT2; HSD17B10 [PMID 4452359, 6137188, 7567999, 7834997, 8962082, 11750882].
- HSD17B10 catalyses a step that precedes the step catalysed by ACAT1 [PMID 676035, 5725512, 12696021, 12872843, 15342248, 17143551 and 2 more]; ACAT2 [PMID 12696021]; HADH [PMID 4452359, 6137188, 7567999, 7834997, 8962082, 11750882].
- SLC25A2 catalyses a step that precedes the step catalysed by AASS.
- SLC7A2 catalyses a step that precedes the step catalysed by SLC25A2 [PMID 1348489, 7534987, 8954799, 11342143, 11414754, 11591158 and 4 more].
- Coenzyme A is consumed under control of ACAT1, ACAT2, DHTKD1, DLD, DLST.
- Each of acetoacetyl-CoA, acetyl-CoA is consumed under control of ACAT1, ACAT2.
- Each of water, crotonoyl-CoA is consumed under control of ECHS1.
- (R)-3-hydroxybutanoyl-CoA is consumed under control of ECHS1, HADH, HSD17B10.
- glutaryl-CoA is consumed under control of GCDH.
- 2-oxoadipic acid is consumed under control of AADAT, DHTKD1, DLD, DLST.
- NAD(+) is consumed under control of HADH, HSD17B10.
- Each of L-glutamic acid, 2-aminoadipic acid is consumed under control of AADAT.
- L-saccharopine is consumed under control of AASS [PMID 6434529, 10775527].
- allysine is consumed under control of ALDH7A1 [PMID 21185811].
- L-lysine is consumed under control of AASS.
- L-pipecolic acid is consumed under control of PIPOX [PMID 10772957].
- 2-oxoglutaric acid is consumed under control of AADAT, AASS.
- Coenzyme A is used to produce acetyl-CoA, glutaryl-CoA.
- acetoacetyl-CoA is used to produce acetyl-CoA.
- acetyl-CoA is used to produce Coenzyme A, acetoacetyl-CoA.
- Each of water, crotonoyl-CoA is used to produce (R)-3-hydroxybutanoyl-CoA.
- (R)-3-hydroxybutanoyl-CoA is used to produce NADH, acetoacetyl-CoA, crotonoyl-CoA, hydron, water.
- glutaryl-CoA is used to produce crotonoyl-CoA.
- 2-oxoadipic acid is used to produce 2-aminoadipic acid, 2-oxoglutaric acid, glutaryl-CoA.
- NAD(+) is used to produce NADH, acetoacetyl-CoA, hydron.
- L-glutamic acid is used to produce 2-aminoadipic acid, 2-oxoglutaric acid.
- L-saccharopine is used to produce L-glutamic acid, allysine.
- allysine is used to produce 1-piperideine-6-carboxylic acid, 2-aminoadipic acid.
- L-lysine is used to produce L-saccharopine.
- L-pipecolic acid is used to produce hydrogen peroxide [PMID 10772957]; 1-piperideine-6-carboxylic acid.
- 2-oxoglutaric acid is used to produce 2-oxoadipic acid, L-glutamic acid, L-saccharopine.
- 2-aminoadipic acid is used to produce 2-oxoadipic acid, L-glutamic acid.
- 1-piperideine-6-carboxylic acid is used to produce allysine.
- AADAT controls production of 2-aminoadipic acid, 2-oxoadipic acid, 2-oxoglutaric acid, L-glutamic acid.
- AASS controls production of L-glutamic acid, allysine; L-saccharopine [PMID 6434529, 10775527].
- Each of ACAT1, ACAT2 controls production of Coenzyme A, acetoacetyl-CoA, acetyl-CoA.
- ALDH7A1 controls production of 2-aminoadipic acid.
- Each of DHTKD1, DLD, DLST controls production of glutaryl-CoA.
- ECHS1 controls production of (R)-3-hydroxybutanoyl-CoA, crotonoyl-CoA, water.
- GCDH controls production of crotonoyl-CoA.
- Each of HADH, HSD17B10 controls production of NADH, acetoacetyl-CoA, hydron.
- PIPOX controls production of hydrogen peroxide [PMID 10642506, 10772957, 24043460]; 1-piperideine-6-carboxylic acid [PMID 10772957].
- Coenzyme A reacts with 2-oxoadipic acid, acetoacetyl-CoA.
- water reacts with crotonoyl-CoA.
- (R)-3-hydroxybutanoyl-CoA reacts with NAD(+).
- 2-oxoadipic acid reacts with L-glutamic acid.
- L-lysine reacts with 2-oxoglutaric acid.
- 2-oxoglutaric acid reacts with 2-aminoadipic acid.
- Each of SLC25A2, SLC7A2 controls transport of the chemical L-lysine.
- Found in complexes with one another: DHTKD1, DLD, DLST [PMID 29211711].

Genes (15): AADAT, AASS, ACAT1, ACAT2, ALDH7A1, DHTKD1, DLD, DLST, ECHS1, GCDH, HADH, HSD17B10, PIPOX, SLC25A2, SLC7A2
Small molecules (20): (R)-3-hydroxybutanoyl-CoA; 1-piperideine-6-carboxylic acid; 2-aminoadipic acid; 2-oxoadipic acid; 2-oxoglutaric acid; Coenzyme A; L-glutamic acid; L-lysine; L-pipecolic acid; L-saccharopine; NAD(+); NADH; acetoacetyl-CoA; acetyl-CoA; allysine; crotonoyl-CoA; glutaryl-CoA; hydrogen peroxide; hydron; water